Ortholog: septum site-determining protein MinD
KEGG ortholog K03609
Symbol: minD

Functional classification
  KEGG Orthology (KO) > Brite Hierarchies > Protein families: genetic information processing > Chromosome and associated proteins
  KEGG Orthology (KO) > Brite Hierarchies > Protein families: signaling and cellular processes > Cytoskeleton proteins
  Chromosome and associated proteins > Prokaryotic type > Chromosome partitioning proteins > Inhibitors of FtsZ assembly
  Cytoskeleton proteins > Prokaryotic cytoskeleton proteins > MinD / ParA class of bacterial cytoskeletal proteins

Genes in model organisms
  Arabidopsis thaliana (thale cress): MIND
  Escherichia coli K-12 MG1655: minD
  Bacillus subtilis subsp. subtilis 168: minD
  Oryza sativa japonica (Japanese rice): 4339865
  Pseudomonas aeruginosa PAO1: minD
  Synechocystis sp. PCC 6803: minD

Cross-references
  COG: COG2894

References
  Li G and Young KD. Isolation and identification of new inner membrane-associated proteins that localize to cell poles in Escherichia coli. Mol Microbiol 84:276-95 (2012) doi:10.1111/j.1365-2958.2012.08021.x
